gamma-Aminobutyric Acid (part 2 of 2)
Homo sapiens, Comparative Toxicogenomics Database, MeSH D005680

- Pentobarbital promotes the reaction [gamma-Aminobutyric Acid results in increased activity of [GABRA1 binds to GABRB1 binds to GABRG2]] (PMID 10049148)
- Pentobarbital promotes the reaction [gamma-Aminobutyric Acid results in increased activity of [GABRA1 protein binds to GABRB3 protein binds to GABRG2 protein]] (PMID 9316872)
- phenylpiperazine analog inhibits the reaction [gamma-Aminobutyric Acid results in increased activity of [GABRA1 protein binds to GABRB2 protein binds to GABRG2 protein]] (PMID 26344803)
- phenylpiperazine inhibits the reaction [gamma-Aminobutyric Acid results in increased activity of [GABRA1 protein binds to GABRB2 protein binds to GABRG2 protein]] (PMID 26344803)
- Picrotoxin inhibits the reaction [gamma-Aminobutyric Acid results in increased activity of [GABRA1 protein binds to GABRB3 protein binds to GABRG2 protein]] (PMID 9316872)
- picrotoxinin inhibits the reaction [gamma-Aminobutyric Acid results in increased activity of [GABRA1 protein binds to GABRB1 protein binds to GABRG2 protein alternative form]] (PMID 29038840)
- picrotoxinin inhibits the reaction [gamma-Aminobutyric Acid results in increased activity of [GABRA1 protein binds to GABRB3 protein binds to GABRG2 protein alternative form]] (PMID 29038840)
- [Propofol co-treated with Pentobarbital] promotes the reaction [gamma-Aminobutyric Acid results in increased activity of [GABRA1 protein binds to GABRB3 protein binds to GABRG2 protein]] (PMID 9316872)
- Propofol promotes the reaction [gamma-Aminobutyric Acid results in increased activity of [GABRA1 binds to GABRB1 binds to GABRE]] (PMID 10049148)
- Propofol promotes the reaction [gamma-Aminobutyric Acid results in increased activity of [GABRA1 binds to GABRB1 binds to GABRG2]] (PMID 10049148)
- Propofol promotes the reaction [gamma-Aminobutyric Acid results in increased activity of [GABRA1 protein binds to GABRB3 protein binds to GABRG2 protein]] (PMID 9316872)
- tetrabromobisphenol A promotes the reaction [gamma-Aminobutyric Acid results in increased activity of [GABRA1 protein binds to GABRB2 protein binds to GABRG2 protein]] (PMID 22547355)
- tetramethylenedisulfotetramine inhibits the reaction [gamma-Aminobutyric Acid results in increased activity of [GABRA1 protein binds to GABRB2 protein binds to GABRG2 protein alternative form]] (PMID 29038840)
- tetramethylenedisulfotetramine inhibits the reaction [gamma-Aminobutyric Acid results in increased activity of [GABRA1 protein binds to GABRB3 protein binds to GABRG2 protein alternative form]] (PMID 29038840)
- Toluene promotes the reaction [gamma-Aminobutyric Acid results in increased activity of [GABRA1 protein binds to GABRB1 protein]] (PMID 10825391)
- Trichloroethylene promotes the reaction [gamma-Aminobutyric Acid results in increased activity of [GABRA1 protein binds to GABRB1 protein]] (PMID 10825391)
- Urethane promotes the reaction [gamma-Aminobutyric Acid binds to and results in increased activity of [GABRA1 protein binds to GABRB2 protein binds to GABRG2 protein]] (PMID 11812690)
- 6-methoxyflavanone promotes the reaction [gamma-Aminobutyric Acid results in increased activity of [GABRA2 protein binds to GABRB2 protein binds to GABRG2 protein]] (PMID 24078264)
- 6-methoxyflavone promotes the reaction [gamma-Aminobutyric Acid results in increased activity of [GABRA2 protein binds to GABRB2 protein binds to GABRG2 protein]] (PMID 24078264)
- Chloral Hydrate promotes the reaction [gamma-Aminobutyric Acid results in increased activity of [GABRA2 protein binds to GABRB1 protein]] (PMID 10683198)
- Chloralose promotes the reaction [gamma-Aminobutyric Acid results in increased activity of [GABRA2 protein binds to GABRB1 protein]] (PMID 10683198)
- Chlorobutanol promotes the reaction [gamma-Aminobutyric Acid results in increased activity of [GABRA2 protein binds to GABRB1 protein]] (PMID 10683198)
- Enflurane promotes the reaction [gamma-Aminobutyric Acid results in increased activity of [GABRA2 protein binds to GABRB1 protein]] (PMID 10683198)
- Ether promotes the reaction [gamma-Aminobutyric Acid results in increased activity of [GABRA2 protein binds to GABRB1 protein]] (PMID 10683198)
- gamma-Aminobutyric Acid results in increased activity of [GABRA2 protein binds to GABRB1 protein] (PMID 10683198)
- gamma-Aminobutyric Acid results in increased activity of [GABRA2 protein binds to GABRB2 protein binds to GABRG2 protein] (PMID 24078264)
- gamma-Aminobutyric Acid results in increased activity of [GABRA2 protein binds to GABRB2 protein binds to GABRG2 protein alternative form] (PMID 29038840)
- gamma-Aminobutyric Acid results in increased activity of [GABRA2 protein binds to GABRB3 protein] (PMID 29038840)
- gamma-Aminobutyric Acid results in increased activity of [GABRA2 protein binds to GABRB3 protein binds to GABRG2 protein alternative form] (PMID 29038840)
- Isoflurane promotes the reaction [gamma-Aminobutyric Acid results in increased activity of [GABRA2 protein binds to GABRB1 protein]] (PMID 10683198)
- Methoxyflurane promotes the reaction [gamma-Aminobutyric Acid results in increased activity of [GABRA2 protein binds to GABRB1 protein]] (PMID 10683198)
- picrotoxinin inhibits the reaction [gamma-Aminobutyric Acid results in increased activity of [GABRA2 protein binds to GABRB2 protein binds to GABRG2 protein alternative form]] (PMID 29038840)
- picrotoxinin inhibits the reaction [gamma-Aminobutyric Acid results in increased activity of [GABRA2 protein binds to GABRB3 protein]] (PMID 29038840)
- picrotoxinin inhibits the reaction [gamma-Aminobutyric Acid results in increased activity of [GABRA2 protein binds to GABRB3 protein binds to GABRG2 protein alternative form]] (PMID 29038840)
- Sevoflurane promotes the reaction [gamma-Aminobutyric Acid results in increased activity of [GABRA2 protein binds to GABRB1 protein]] (PMID 10683198)
- tert-Butyl Alcohol promotes the reaction [gamma-Aminobutyric Acid results in increased activity of [GABRA2 protein binds to GABRB1 protein]] (PMID 10683198)
- tetramethylenedisulfotetramine inhibits the reaction [gamma-Aminobutyric Acid results in increased activity of [GABRA2 protein binds to GABRB3 protein binds to GABRG2 protein alternative form]] (PMID 29038840)
- tribromoethanol promotes the reaction [gamma-Aminobutyric Acid results in increased activity of [GABRA2 protein binds to GABRB1 protein]] (PMID 10683198)
- Trifluoroethanol promotes the reaction [gamma-Aminobutyric Acid results in increased activity of [GABRA2 protein binds to GABRB1 protein]] (PMID 10683198)
- benzamide analog promotes the reaction [gamma-Aminobutyric Acid results in increased activity of [GABRA4 protein binds to GABRB3 protein binds to GABRD protein]] (PMID 18762200)
- gamma-Aminobutyric Acid results in increased activity of [GABRA4 protein binds to GABRB1 protein binds to GABRG2 protein alternative form] (PMID 29038840)
- gamma-Aminobutyric Acid results in increased activity of [GABRA4 protein binds to GABRB2 protein binds to GABRG2 protein alternative form] (PMID 29038840)
- gamma-Aminobutyric Acid results in increased activity of [GABRA4 protein binds to GABRB3 protein binds to GABRD protein] (PMID 18762200, 29038840)
- gamma-Aminobutyric Acid results in increased activity of [GABRA4 protein binds to GABRB3 protein binds to GABRG2 protein alternative form] (PMID 29038840)
- picrotoxinin inhibits the reaction [gamma-Aminobutyric Acid results in increased activity of [GABRA4 protein binds to GABRB3 protein binds to GABRG2 protein alternative form]] (PMID 29038840)
- tetramethylenedisulfotetramine inhibits the reaction [gamma-Aminobutyric Acid results in increased activity of [GABRA4 protein binds to GABRB3 protein binds to GABRD protein]] (PMID 29038840)
- GABRA5 protein affects the reaction [gamma-Aminobutyric Acid binds to and results in increased activity of [GABRB2 protein binds to GABRG2 protein]] (PMID 10987858)
- delta-hexachlorocyclohexane promotes the reaction [gamma-Aminobutyric Acid results in increased activity of [GABRA6 protein binds to GABRB3 protein binds to GABRG2 protein]] (PMID 9316872)
- Flumazenil promotes the reaction [gamma-Aminobutyric Acid binds to and results in increased activity of [GABRA6 protein binds to GABRB3 protein binds to GABRG2 protein]] (PMID 8632757)
- gamma-Aminobutyric Acid results in increased activity of [GABRA6 protein binds to GABRB1 protein binds to GABRG2 protein alternative form] (PMID 29038840)
- gamma-Aminobutyric Acid results in increased activity of [GABRA6 protein binds to GABRB2 protein binds to GABRG2 protein alternative form] (PMID 29038840)
- gamma-Aminobutyric Acid results in increased activity of [GABRA6 protein binds to GABRB3 protein binds to GABRD protein] (PMID 29038840)
- gamma-Aminobutyric Acid results in increased activity of [GABRA6 protein binds to GABRB3 protein binds to GABRG1 protein] (PMID 29038840)
- gamma-Aminobutyric Acid results in increased activity of [GABRA6 protein binds to GABRB3 protein binds to GABRG2 protein] (PMID 9316872)
- gamma-Aminobutyric Acid results in increased activity of [GABRA6 protein binds to GABRB3 protein binds to GABRG2 protein alternative form] (PMID 29038840)
- Hexachlorocyclohexane inhibits the reaction [gamma-Aminobutyric Acid results in increased activity of [GABRA6 protein binds to GABRB3 protein binds to GABRG2 protein]] (PMID 9316872)
- picrotoxinin inhibits the reaction [gamma-Aminobutyric Acid results in increased activity of [GABRA6 protein binds to GABRB2 protein binds to GABRG2 protein alternative form]] (PMID 29038840)
- picrotoxinin inhibits the reaction [gamma-Aminobutyric Acid results in increased activity of [GABRA6 protein binds to GABRB3 protein binds to GABRG2 protein alternative form]] (PMID 29038840)
- Ro 15-4513 promotes the reaction [gamma-Aminobutyric Acid binds to and results in increased activity of [GABRA6 protein binds to GABRB3 protein binds to GABRG2 protein]] (PMID 8632757)
- tetramethylenedisulfotetramine inhibits the reaction [gamma-Aminobutyric Acid results in increased activity of [GABRA6 protein binds to GABRB3 protein binds to GABRD protein]] (PMID 29038840)
- tetramethylenedisulfotetramine inhibits the reaction [gamma-Aminobutyric Acid results in increased activity of [GABRA6 protein binds to GABRB3 protein binds to GABRG2 protein alternative form]] (PMID 29038840)
- gamma-Aminobutyric Acid promotes the reaction [GABRB2 protein results in increased transport of Chlorides] (PMID 8161449)
- loreclezole promotes the reaction [gamma-Aminobutyric Acid promotes the reaction [GABRB2 protein results in increased transport of Chlorides]] (PMID 8161449)
- gamma-Aminobutyric Acid promotes the reaction [GABRB3 protein results in increased transport of Chlorides] (PMID 8161449)
- loreclezole promotes the reaction [gamma-Aminobutyric Acid promotes the reaction [GABRB3 protein results in increased transport of Chlorides]] (PMID 8161449)
- Diazepam promotes the reaction [gamma-Aminobutyric Acid results in increased activity of GABRG2 protein] (PMID 10797553)
- (1,2,5,6-tetrahydropyridin-4-yl)methylphosphinic acid inhibits the reaction [gamma-Aminobutyric Acid results in increased activity of GABRR1 protein mutant form] (PMID 24078264)
- 6-methoxyflavanone promotes the reaction [gamma-Aminobutyric Acid results in increased activity of GABRR1 protein] (PMID 24078264)
- 6-methoxyflavanone promotes the reaction [gamma-Aminobutyric Acid results in increased activity of GABRR1 protein mutant form] (PMID 24078264)
- 6-methoxyflavone promotes the reaction [gamma-Aminobutyric Acid results in increased activity of GABRR1 protein] (PMID 24078264)
- 6-methoxyflavone promotes the reaction [gamma-Aminobutyric Acid results in increased activity of GABRR1 protein mutant form] (PMID 24078264)
- Diazepam promotes the reaction [gamma-Aminobutyric Acid results in increased activity of GABRR1 protein mutant form] (PMID 24078264)
- gaboxadol inhibits the reaction [gamma-Aminobutyric Acid results in increased activity of GABRR1 protein mutant form] (PMID 24078264)
- GAD1 protein results in increased chemical synthesis of gamma-Aminobutyric Acid (PMID 15571623)
- gamma-Aminobutyric Acid promotes the reaction [SLC22A7 protein results in increased export of Orotic Acid] (PMID 22981274)
- Niflumic Acid inhibits the reaction [SLC6A1 protein results in increased uptake of gamma-Aminobutyric Acid] (PMID 15981712)
- SLC6A1 protein results in increased uptake of gamma-Aminobutyric Acid (PMID 15981712)
- SLC6A1 results in increased export of gamma-Aminobutyric Acid (PMID 21748804)
- SLC6A11 results in increased export of gamma-Aminobutyric Acid (PMID 21748804)
- SLC6A13 results in increased export of gamma-Aminobutyric Acid (PMID 21748804)

Effects on cell and tissue processes:
- [Methotrexate affects carboxylic acid metabolic process] which results in decreased abundance of gamma-Aminobutyric Acid, in Lymphocytes, Cell Line, Tumor (PMID 36531023)
- [2-palmitoylglycerol affects gamma-aminobutyric acid metabolic process] which results in increased abundance of gamma-Aminobutyric Acid, in Fetus, Astrocytes, Cells, Cultured (PMID 37199045)
- [CHD8 protein affects gamma-aminobutyric acid metabolic process] which affects the abundance of gamma-Aminobutyric Acid, in Neural Stem Cells, Cell Line (PMID 34259569)
- Chlorpyrifos affects the reaction [[CHD8 protein affects gamma-aminobutyric acid metabolic process] which affects the abundance of gamma-Aminobutyric Acid], in Neural Stem Cells, Cell Line (PMID 34259569)
- [[Melatonin co-treated with ortho-topolin riboside] affects gamma-aminobutyric acid metabolic process] which results in decreased abundance of gamma-Aminobutyric Acid, in A549 Cells (PMID 38325522)
- [[Melatonin co-treated with ortho-topolin riboside] affects gamma-aminobutyric acid metabolic process] which results in increased abundance of gamma-Aminobutyric Acid, in Lung, Cell Line, Tumor (PMID 38325522)
- [ortho-topolin riboside affects gamma-aminobutyric acid metabolic process] which results in increased abundance of gamma-Aminobutyric Acid, in Lung, Cell Line, Tumor (PMID 38325522)
- cannabidivarin inhibits the reaction [[[gamma-Aminobutyric Acid results in increased positive regulation of GABA-A receptor activity] which results in decreased susceptibility to gamma-Aminobutyric Acid] which results in decreased ligand-gated ion channel signaling pathway], in Hippocampus, Subcellular Fractions (PMID 29588939)
- [[gamma-Aminobutyric Acid results in increased positive regulation of GABA-A receptor activity] which results in decreased susceptibility to gamma-Aminobutyric Acid] which results in decreased ligand-gated ion channel signaling pathway, in Hippocampus, Subcellular Fractions (PMID 29588939)
- Staurosporine inhibits the reaction [cannabidivarin inhibits the reaction [[[gamma-Aminobutyric Acid results in increased positive regulation of GABA-A receptor activity] which results in decreased susceptibility to gamma-Aminobutyric Acid] which results in decreased ligand-gated ion channel signaling pathway]], in Hippocampus, Subcellular Fractions (PMID 29588939)
- gamma-Aminobutyric Acid inhibits the reaction [Ethanol results in increased lipid catabolic process], in Stomach, Cell Line, Transformed (PMID 28456544)
- cannabidivarin inhibits the reaction [[gamma-Aminobutyric Acid results in increased positive regulation of GABA-A receptor activity] which results in decreased susceptibility to gamma-Aminobutyric Acid], in Hippocampus, Subcellular Fractions (PMID 29588939)
- gamma-Aminobutyric Acid results in increased positive regulation of GABA-A receptor activity, in Hippocampus, Subcellular Fractions (PMID 29588939)
- [gamma-Aminobutyric Acid results in increased positive regulation of GABA-A receptor activity] which results in decreased susceptibility to gamma-Aminobutyric Acid, in Hippocampus, Subcellular Fractions (PMID 29588939)
- Staurosporine inhibits the reaction [cannabidivarin inhibits the reaction [[gamma-Aminobutyric Acid results in increased positive regulation of GABA-A receptor activity] which results in decreased susceptibility to gamma-Aminobutyric Acid]], in Hippocampus, Subcellular Fractions (PMID 29588939)
- gamma-Aminobutyric Acid inhibits the reaction [Ethanol results in decreased superoxide dismutase activity], in Stomach, Cell Line, Transformed (PMID 28456544)
